MNXR144553: G3POA_BS

Reaction: 3 tetradecanoyl-CoA (MNXM1104283) + 3 octadecanoyl-CoA (MNXM1104352) + 10 hexadecanoyl-CoA (MNXM1106160) + 7 fa11coa (MNXM5741) + 17 fa12coa (MNXM5742) + fa1coa (MNXM5743) + 20 fa3coa (MNXM5744) + 34 fa4coa (MNXM5745) + 5 fa6coa (MNXM5746) + 100 sn-glycerol 3-phosphate (MNXM66) = 1 Acyl sn glycerol 3 phsophate (MNXM6656) + 100 CoA (MNXM727276)
Not balanced or not checked.
Compounds:
- tetradecanoyl-CoA (MNXM1104283; chebi:57385), C35H58N7O17P3S, charge -4, SMILES CCCCCCCCCCCCCC(=O)SCCNC(=O)CCNC(=O)[C@H](O)C(C)(C)COP(=O)([O-])OP(=O)([O-])OC[C@H]1O[C@@H](N2C=NC3=C2N=CN=C3N)[C@H](O)[C@@H]1OP(=O)([O-])[O-]
- octadecanoyl-CoA (MNXM1104352; chebi:57394), C39H66N7O17P3S, charge -4, SMILES CCCCCCCCCCCCCCCCCC(=O)SCCNC(=O)CCNC(=O)[C@H](O)C(C)(C)COP(=O)([O-])OP(=O)([O-])OC[C@H]1O[C@@H](N2C=NC3=C2N=CN=C3N)[C@H](O)[C@@H]1OP(=O)([O-])[O-]
- hexadecanoyl-CoA (MNXM1106160; chebi:57379), C37H62N7O17P3S, charge -4, SMILES CCCCCCCCCCCCCCCC(=O)SCCNC(=O)CCNC(=O)[C@H](O)C(C)(C)COP(=O)([O-])OP(=O)([O-])OC[C@H]1O[C@@H](N2C=NC3=C2N=CN=C3N)[C@H](O)[C@@H]1OP(=O)([O-])[O-]
- fa11coa (MNXM5741; seedM:cpd11432)
- fa12coa (MNXM5742; seedM:cpd11434)
- fa1coa (MNXM5743; seedM:cpd11435)
- fa3coa (MNXM5744; seedM:cpd11437)
- fa4coa (MNXM5745; seedM:cpd11439)
- fa6coa (MNXM5746; seedM:cpd11441)
- sn-glycerol 3-phosphate (MNXM66; chebi:57597), C3H7O6P, charge -2, SMILES O=P([O-])([O-])OC[C@H](O)CO
- 1 Acyl sn glycerol 3 phsophate (MNXM6656; biggM:1ag3p_BS)
- CoA (MNXM727276; chebi:57287), C21H32N7O16P3S, charge -4, SMILES CC(C)(COP(=O)([O-])OP(=O)([O-])OC[C@H]1O[C@@H](N2C=NC3=C2N=CN=C3N)[C@H](O)[C@@H]1OP(=O)([O-])[O-])[C@@H](O)C(=O)NCCC(=O)NCCS
EC numbers: 2.3.1.15 (glycerol-3-phosphate 1-O-acyltransferase)

The same reaction in each source database:
- ModelSEED rxn05269 (G3POA_BS; glycerol-3-phosphate O-acyltransferase): Glycerol-3-phosphate + 0.1 Palmitoyl-CoA + 0.03 strcoa + 0.03 Myristoyl-CoA + 0.07 fa11coa + 0.17 fa12coa + 0.01 fa1coa + 0.2 fa3coa + 0.34 fa4coa + 0.05 fa6coa = CoA + 0.84 H+ + 0.01 1ag3p_BS
